Pathway: ubiquinone biosynthesis
Organism: Pseudomonas paraeruginosa (strain DSM 24068 / PA7) (Pseudomonas aeruginosa (strain PA7))

Class: Cofactor biosynthesis

Member: 3-demethoxyubiquinol 3-hydroxylase, gene coq7 (PSPA7_0796), UniProt A6UZF6, EC 1.14.99.60
  a 5-methoxy-2-methyl-3-(all-trans-polyprenyl)benzene-1,4-diol + AH2 + O2 = a 3-demethylubiquinol + A + H2O [RHEA:50908]
  Cofactors: Fe cation
  Location: Cell membrane; Peripheral membrane protein
  Evidence for the pathway: by sequence model
Member: 4-hydroxybenzoate octaprenyltransferase, gene ubiA (PSPA7_6135), UniProt A6VEG6, EC 2.5.1.39
  all-trans-octaprenyl diphosphate + 4-hydroxybenzoate = 4-hydroxy-3-(all-trans-octaprenyl)benzoate + diphosphate [RHEA:27782]
  Cofactors: Mg(2+)
  Location: Cell inner membrane; Multi-pass membrane protein
  Evidence for the pathway: by sequence model
Member: 3-octaprenyl-4-hydroxybenzoate carboxy-lyase, gene ubiD (PSPA7_5980), UniProt A6VE11, EC 4.1.1.98
  a 4-hydroxy-3-(all-trans-polyprenyl)benzoate + H(+) = a 2-(all-trans-polyprenyl)phenol + CO2 [RHEA:41680]
  Cofactors: prenylated FMN, Mn(2+)
  Location: Cell membrane; Peripheral membrane protein
  Evidence for the pathway: by sequence model
Member: Ubiquinone/menaquinone biosynthesis C-methyltransferase UbiE, gene ubiE (PSPA7_5802), UniProt A6VDI6, EC 2.1.1.163, 2.1.1.201
  a 2-demethylmenaquinol + S-adenosyl-L-methionine = a menaquinol + S-adenosyl-L-homocysteine + H(+) [RHEA:42640]
  a 2-methoxy-6-(all-trans-polyprenyl)benzene-1,4-diol + S-adenosyl-L-methionine = a 5-methoxy-2-methyl-3-(all-trans-polyprenyl)benzene-1,4-diol + S-adenosyl-L-homocysteine + H(+) [RHEA:28286]
  Function: Methyltransferase required for the conversion of demethylmenaquinol (DMKH2) to menaquinol (MKH2) and the conversion of 2-polyprenyl-6-methoxy-1,4-benzoquinol (DDMQH2) to 2-polyprenyl-3-methyl-6-methoxy-1,4-benzoquinol (DMQH2).
  Evidence for the pathway: by sequence model
Member: Ubiquinone biosynthesis O-methyltransferase, gene ubiG (PSPA7_1958), UniProt A6V2Q4, EC 2.1.1.222, 2.1.1.64
  a 3-demethylubiquinol + S-adenosyl-L-methionine = a ubiquinol + S-adenosyl-L-homocysteine + H(+) [RHEA:44380]
  a 3-(all-trans-polyprenyl)benzene-1,2-diol + S-adenosyl-L-methionine = a 2-methoxy-6-(all-trans-polyprenyl)phenol + S-adenosyl-L-homocysteine + H(+) [RHEA:31411]
  Evidence for the pathway: by sequence model
Regulator: Probable protein kinase UbiB, gene ubiB (PSPA7_5804), UniProt A6VDI8, EC 2.7.-.-
  Location: Cell inner membrane; Multi-pass membrane protein
  Function: Is probably a protein kinase regulator of UbiI activity which is involved in aerobic coenzyme Q (ubiquinone) biosynthesis.
